Organism: Homo sapiens
Source: CORUM
Cell line: HEK293T cells
Purification: coimmunoprecipitation
Reference: PMID 26311497

Subunits (2):
- SREBF2 (sterol regulatory element binding transcription factor 2): Sterol regulatory element-binding protein 2
- PAQR3 (progestin and adipoQ receptor family member 3): Progestin and adipoQ receptor family member 3

Complex: PAQR3-SREBF2 complex
PAQR3 interacts with Scap/SREBP and promotes localization of Scap/SREBP in the Golgi, resulting in enhanced SREBP processing and cellular cholesterol level.
Synonyms: PAQR3-SREBP2 complex
Functions: Golgi apparatus; cholesterol homeostasis
